Organism: Mus musculus
Source: TRRUST v2
Content: regulatory links found by sentence-based text mining and checked by hand

Targets, direction not stated (1):
- Mycn (Mycn proto-oncogene, bHLH transcription factor): PMID 16931907

Transcription factor: Bmp6 (bone morphogenetic protein 6)
